Enhancing an Oxidative “Trojan Horse” Action of Vitamin C with Arsenic Trioxide for Effective Suppression of KRAS-Mutant Cancers: A Promising Path at the Bedside
Enhancing an Oxidative “Trojan Horse” Action of Vitamin C with Arsenic Trioxide for Effective Suppression of KRAS-Mutant Cancers: A Promising Path at the Bedside. Agata N. Burska, et al. Cells. 2022 Nov;11(21):3454. PMC9657932, F6

The cellular mechanism of VC, ATO and their co-treatment. (a) Increased uptake of DHA through GLUT1 causes oxidative stress as intracellular DHA is reduced to VC, depleting the pool of reduced GSH. This leads to oxidative stress with increased ROS production. The accumulation of ROS inactivates GAPDH, which in turn, in highly glycolytic KRAS-mutant cancer cells, leads to decreased glycolysis and ATP followed by an energetic crisis and subsequent cell deaths. In addition, the response to low GSH and NADPH and subsequent ROS production PARP is activated and NAD+ is decreased, leading to further inhibition of GADPH. (b) The main effect of ATO is to oxidize GSH so one molecule of ATO binds four molecules of oxidized GS (GS)2-ATO-(GS)2. A small portion of ATO enters the mitochondria, where it oxidizes the mitochondrial proteins, which leads to ROS production. (c) VC and ATO combination acts synergistically to enhance oxidative stress to cytotoxic effect. The VC depletes GSH by oxidizing it; thus ATO acts without much interference from GSH on the mitochondria by carrying out a direct intense oxidation of their Fe-S clusters, mostly located in OXPHOS complexes representing the respiratory electron transport chain. The heavy oxidation of the Fe-S clusters on OXPHOS impairs mitochondrial function triggering suicidal ROS production by mitochondria (SRPM) with subsequent release of cytochrome C from mitochondria and initiation of the apoptotic pathway and cell death. Abbreviations: GSH, glutathione (reduced); GS, glutathione (oxidized); ROS, reactive oxygen species; GAPDH, glyceraldehyde 3-phosphate dehydrogenase; PARP, poly ADP-ribose polymerase; SRPM, suicidal ROS production by mitochondria.

Automatic matches of the figure's words to Homo sapiens gene names (unchecked): KRAS, GAPDH, FES
